Reaction: Sedoheptulose 1,7-bisphosphate <-> Glycerone phosphate + D-Erythrose 4-phosphate (SABIO-RK)

Cyanophora paradoxa: fructose-bisphosphate aldolase (EC 4.1.2.13).
  - Sedoheptulose 1,7-bisphosphate => Glycerone phosphate + D-Erythrose 4-phosphate; rate law Michaelis-Menten; pH 7.5; concentration(Sedoheptulose 1,7-bisphosphate) 0 to 0.02 M, Vmax 1.833e-07 katal l^-1, Km(Sedoheptulose 1,7-bisphosphate) 0.00023 M
  - Sedoheptulose 1,7-bisphosphate => D-Erythrose 4-phosphate + Glycerone phosphate; rate law Michaelis-Menten; pH 7.5; Vmax 2.167e-06 katal l^-1, concentration(Sedoheptulose 1,7-bisphosphate) 0 to 0.02 M, Km(Sedoheptulose 1,7-bisphosphate) 2e-05 M
Ricinus communis: fructose-bisphosphate aldolase (EC 4.1.2.13). Source: Purification and characterization of cytosolic fructose-1, 6-bisphosphate aldolase from endosperm of germinated castor oil seeds (PMID 9675026).
  - Sedoheptulose 1,7-bisphosphate => D-Erythrose 4-phosphate + Glycerone phosphate; tissue seed; S_half(Sedoheptulose 1,7-bisphosphate) 0 to 1e-06 M, concentration(Sedoheptulose 1,7-bisphosphate) 0.0001 M, Vmax 1.5e-05 ± 1.333e-06 mol s^-1 g^-1
Saccharomyces cerevisiae: fructose-bisphosphate aldolase (EC 4.1.2.13).
  - Sedoheptulose 1,7-bisphosphate => Glycerone phosphate + D-Erythrose 4-phosphate; pH 7.5, 25 °C; Km(Sedoheptulose 1,7-bisphosphate) 0.000625 M
Spinacia oleracea: fructose-bisphosphate aldolase (EC 4.1.2.13).
  - Sedoheptulose 1,7-bisphosphate => D-Erythrose 4-phosphate + Glycerone phosphate; rate law Michaelis-Menten; pH 7.5; Km(Sedoheptulose 1,7-bisphosphate) 4e-06 M, Vmax 2.333e-06 katal l^-1, concentration(Sedoheptulose 1,7-bisphosphate) 0 to 0.02 M
  - Sedoheptulose 1,7-bisphosphate => Glycerone phosphate + D-Erythrose 4-phosphate; rate law Michaelis-Menten; pH 7.5; Vmax 8.667e-06 katal l^-1, Km(Sedoheptulose 1,7-bisphosphate) 6e-06 M, concentration(Sedoheptulose 1,7-bisphosphate) 0 to 0.02 M
Synechocystis sp.: fructose-bisphosphate aldolase (EC 4.1.2.13).
  - Sedoheptulose 1,7-bisphosphate => D-Erythrose 4-phosphate + Glycerone phosphate; recombinant; pH 8, 25 °C; Km(Sedoheptulose 1,7-bisphosphate) 4.7e-05 M
  - Sedoheptulose 1,7-bisphosphate => D-Erythrose 4-phosphate + Glycerone phosphate; recombinant; pH 7.5, 25 °C; Km(Sedoheptulose 1,7-bisphosphate) 8e-06 M
Vigna radiata: fructose-bisphosphate aldolase (EC 4.1.2.13).
  - Sedoheptulose 1,7-bisphosphate => Glycerone phosphate + D-Erythrose 4-phosphate; rate law Michaelis-Menten; pH 7.5, 30 °C; kcat 33.3 s^-1, kcat/Km(Sedoheptulose 1,7-bisphosphate) 2e+06 M^-1 s^-1, Vmax 0.0002083 mol s^-1 g^-1, Km(Sedoheptulose 1,7-bisphosphate) 1.67e-05 M